Biotransformation rule bt0086: primary Nitroalkane -> Aldehyde + Nitrite (EAWAG-BBD)

2-Nitropropane -> Acetone + Nitrite
Aerobic Likelihood: Neutral
EAWAG-BBD Reaction(s):
- 2-Nitropropane (CC(C)[N+]([O-])=O) + H2O + O2 => Acetone (CC(C)=O) + HNO2 + H2O2; catalysed by 2-nitropropane dioxygenase (EC 1.7.3.1); reference: Gorlatova N, Tchorzewski M, Kurihara T, Soda K, Esaki N. Appl Environ Microbiol (1998) 64(3): 1029-33.
Comments:
Oxidative cleavage of nitroalkanes based on EC 1.7.3.1.
Enzymes whose known reactions match this rule in silico (enviLink): 2-nitropropane dioxygenase (EC 1.7.3.1).